MetaCyc pathway class: UMP Biosynthesis

ModelSEED biochemistry holds 15 reactions in this class.

Broader classes: Pyrimidine Ribonucleotide De Novo Biosynthesis; Pyrimidine Nucleotide De Novo Biosynthesis; Pyrimidine Nucleotide Biosynthesis; Nucleoside and Nucleotide Biosynthesis

Pathways whose reactions all fall in this class (3):
- UMP biosynthesis I (12 reactions)
- UMP biosynthesis II (8 reactions)
- UMP biosynthesis III (7 reactions)